Reaction: Unknown (MNXM1104963) + 3 CO2 (MNXM13) + 4 CoA (MNXM727276) = 3 malonyl-CoA (MNXM1106093) + cinnamoyl-CoA (MNXM1372621)
Not balanced or not checked.
Compounds:
- Unknown (MNXM1104963; sabiorkM:7)
- CO2 (MNXM13; chebi:16526), CO2, charge 0, SMILES O=C=O
- CoA (MNXM727276; chebi:57287), C21H32N7O16P3S, charge -4, SMILES CC(C)(COP(=O)([O-])OP(=O)([O-])OC[C@H]1O[C@@H](N2C=NC3=C2N=CN=C3N)[C@H](O)[C@@H]1OP(=O)([O-])[O-])[C@@H](O)C(=O)NCCC(=O)NCCS
- malonyl-CoA (MNXM1106093; chebi:57384), C24H33N7O19P3S, charge -5, SMILES CC(C)(COP(=O)([O-])OP(=O)([O-])OC[C@H]1O[C@@H](N2C=NC3=C2N=CN=C3N)[C@H](O)[C@@H]1OP(=O)([O-])[O-])[C@@H](O)C(=O)NCCC(=O)NCCSC(=O)CC(=O)[O-]
- cinnamoyl-CoA (MNXM1372621; chebi:15463), C30H42N7O17P3S, charge 0, SMILES CC(C)(COP(=O)(O)OP(=O)(O)OC[C@H]1O[C@@H](N2C=NC3=C2N=CN=C3N)[C@H](O)[C@@H]1OP(=O)(O)O)[C@@H](O)C(=O)NCCC(=O)NCCSC(=O)C=CC1=CC=CC=C1

The same reaction in each source database:
- SABIO-RK: 3 Malonyl-CoA + Cinnamoyl-CoA = Unknown + 4 Coenzyme A + 3 CO2

Names: acridone synthase
EC numbers: 2.3.1.159 (acridone synthase)
Source identifiers: SABIO-RK 15575
MetaNetX MNXR194998
